Type: synthetic organic

Targets:
1. baculoviral IAP repeat containing 2 [BIRC2] (inhibitor, inhibition; pIC50 9.7; human; PMID 30091600)
2. X-linked inhibitor of apoptosis [XIAP] (inhibitor, inhibition; pIC50 8.6; human; PMID 30091600)

Ligand: tolinapant